GNS (glucosamine (N-acetyl)-6-sulfatase)
Signalling relations curated in SPIKE. Organism: Homo sapiens.

- Interacts with: ABL1 [PMID 17474147]; NCK1 [PMID 17474147]; FYN [PMID 17474147]; SRC [PMID 17474147]